Left side:
- selenite [selenite(2−)] (inside): CHEBI:18212; formula O3Se, charge -2; SMILES O=[Se]([O-])[O-]
Right side:
- selenite [selenite(2−)] (outside): CHEBI:18212; formula O3Se, charge -2; SMILES O=[Se]([O-])[O-]
Reaction SMILES (left to right): O=[Se]([O-])[O-]>>O=[Se]([O-])[O-]
Status: approved, transport across a membrane, chemically balanced.

Enzymes curated in Swiss-Prot (3 proteins, 3 organisms):
- Homo sapiens (Human): AQP9, Aquaporin-9 (O43315; curator inference; PMID:10564231)
- Mus musculus (Mouse): Aqp9, Aquaporin-9 (Q9JJJ3; by similarity)
- Rattus norvegicus (Rat): Aqp9, Aquaporin-9 (P56627; by similarity)

Literature: PMID:3897189, PMID:21301930

These participants make up RHEA:34891: selenite(in) = selenite(out)
